AmtR - Micrococcineae
Micrococcineae, RegPrecise 3

Biological process: Nitrogen metabolism
Effector: GlnK-AMP, signal transduction protein
Regulator family: TetR
Regulator type: Transcription factor
Regulation mode: repressor
Genomes: Arthrobacter aurescens TC1 (6 genes); Arthrobacter sp. FB24 (6 genes); Clavibacter michiganensis subsp. michiganensis NCPPB 382 (5 genes)
Most common sites: GAAAACTATCAAGTGACCGATATT, AATATCGGTCACTTGATAGTTTTC, GAAAACTATCAAGTGACCGGTATT, AATACCGGTCACTTGATAGTTTTC, AATACCTATCGCTCGATAGATACT

Regulated gene orthologs, most conserved first:
- uctT (Urea carboxylase-related transporter, Amino acid permease family): 3 of 3 genomes (AAur_0190, Arth_3666, CMM_0123)
- amt1 (Urea carboxylase-related aminomethyltransferase (EC 2.1.2.10)): 3 of 3 genomes (AAur_0189, Arth_3667, CMM_0122)
- amt2 (Urea carboxylase-related aminomethyltransferase (EC 2.1.2.10)): 3 of 3 genomes (AAur_0188, Arth_3668, CMM_0121)
- ucaA (Urea carboxylase (EC 6.3.4.6)): 3 of 3 genomes (AAur_0187, Arth_3669, CMM_0120)
- amtR (Transcriptional regulator of urea utilization, TetR family): 3 of 3 genomes (AAur_0192, Arth_3665, CMM_0119)
- ucaB (Allophanate hydrolase (EC 3.5.1.54)): 2 of 3 genomes (AAur_0186, Arth_3670)
